Possible Homo sapiens genes, matched automatically to the figure's text: PTGS1, PTGS2, CYP2C18, HPGDS

Caption: Arachidonic acid metabolic pathway is enriched in DEGs of the Fatp2−/− liver. DEGs increased or decreased in expression are colored in red and green, respectively; for genes noted with superscript m, expression changed only in male mice; the genes noted in black were detected but were unchanged between the control and Fatp2−/− mice. The acyl chains colored in yellow indicate arachidonic acid (AA) in the membrane that is released by Pla2. Metabolites measured are italicized, showing those with increased (red), decreased (green), or unchanged (black) levels.
Paper: Deletion of fatty acid transport protein 2 (FATP2) in the mouse liver changes the metabolic landscape by increasing the expression of PPARα-regulated genes. Vincent M. Perez, et al. J Biol Chem. 2020 Apr 24;295(17):5737-5750. PMC7186177, Figure 7
Pathway figure: Arachidonic acid metabolic pathway is enriched in DEGs of the Fatp2−/− liver
